Ortholog: succinylornithine aminotransferase
KEGG ortholog K00840
Symbol: astC
EC: 2.6.1.81

## Reactions catalysed
N2-Succinyl-L-ornithine + 2-Oxoglutarate <=> N-Succinyl-L-glutamate 5-semialdehyde + L-Glutamate (R04217)

## Pathways
Arginine and proline metabolism (map00330)
Metabolic pathways (map01100)

## Modules
Arginine succinyltransferase pathway, arginine => glutamate (M00879)

## Functional classification
KEGG Orthology (KO) > Brite Hierarchies > Protein families: metabolism > Amino acid related enzymes
Enzymes > 2. Transferases > 2.6  Transferring nitrogenous groups > 2.6.1  Transaminases > 2.6.1.81  succinylornithine transaminase
Amino acid related enzymes > Aminotransferase (transaminase) > Class III

## Genes in model organisms
Escherichia coli K-12 MG1655: astC
Pseudomonas aeruginosa PAO1: aruC

## Cross-references
COG: COG0160 COG4992
GO: 0043825

## References
Schneider BL et al. Arginine catabolism and the arginine succinyltransferase pathway in Escherichia coli. J Bacteriol 180:4278-86 (1998) PMID:9696779
Itoh Y. Cloning and characterization of the aru genes encoding enzymes of the catabolic arginine succinyltransferase pathway in Pseudomonas aeruginosa. J Bacteriol 179:7280-90 (1997) PMID:9393691
